Target: LRRC27
Organism: Homo sapiens
Identifier: Q9C0I9
Protein name: Leucine-rich repeat-containing protein 27

Regulation collected from pathway and interaction resources:
1. AR (Androgen receptor) regulates transcription of LRRC27 [HTRIdb; PMID 20610535]
2. EGR1 (Early growth response protein 1) regulates transcription of LRRC27 [ENCODE-proximal, JASPAR, PAZAR, DoRothEA confidence C; PMID 20690147]

Intercellular roles and location: intracellular